# Fabry Disease (SMP0000525, PW000501)

Organism: Homo sapiens
Category: Metabolite Pathway / Disease

## Description
Fabry disease, also called Anderson-Fabry disease is an X-linked inherited condition that begins in childhood. The symptoms are caused by the buildup of a substance called globotriaosylceramide in cells in the body, due to a mutation in the GLA gene, that causes a malfunction in the production of an enzyme called alpha-galactosidase A, which, when functioning properly, breaks down globotriaosylceramide. The symptoms include angiokeratomas, tinnitus, episodes of pain in the hands and feet and corneal opacity. This condition can also lead to severe complications such as heart attack, stroke and kidney damage.

## Reactions and transport
1. Palmityl-CoA + L-Serine => 3-Dehydrosphinganine + Carbon dioxide; catalyst: Serine palmitoyltransferase 1 (SPTLC2, SPTLC1); EC 2.3.1.50; in Cytosol
2. Dihydroceramide => Sphinganine; catalyst: Alkaline ceramidase 3 (ACER3); EC 3.5.1.-; in Cytosol
3. Sphinganine + NADPH => 3-Dehydrosphinganine + NADP; catalyst: 3-ketodihydrosphingosine reductase (KDSR); EC 1.1.1.102; in Cytosol
4. Sphinganine + Adenosine triphosphate => Adenosine diphosphate + Sphinganine 1-phosphate; catalyst: Sphingosine kinase 2 (SPHK2); EC 2.7.1.91; in Cytosol
5. Sphinganine 1-phosphate + Adenosine diphosphate => Adenosine triphosphate + Sphinganine; catalyst: Sphingosine-1-phosphate phosphatase 2 (SGPP2); EC 3.1.3.-; in Endoplasmic Reticulum
6. Sphinganine 1-phosphate + Water => Phosphate + Sphinganine; catalyst: Lipid phosphate phosphohydrolase 1 (PLPP1); EC 3.1.3.4; in Cell Membrane
7. Sphinganine 1-phosphate => Palmitaldehyde + O-Phosphoethanolamine; catalyst: Sphingosine-1-phosphate lyase 1 (SGPL1); EC 4.1.2.27; in Endoplasmic Reticulum Membrane
8. Dihydroceramide => Ceramide (d18:1/18:0); catalyst: Sphingolipid delta(4)-desaturase/C4-hydroxylase DES2 (DEGS2); in Endoplasmic Reticulum Membrane
9. Adenosine triphosphate + Ceramide (d18:1/18:0) => Adenosine diphosphate + CerP(d18:1/18:0); catalyst: Ceramide kinase (CERK); EC 2.7.1.138; in Cell Membrane
10. CerP(d18:1/18:0) + Water => Phosphate + Ceramide (d18:1/18:0); catalyst: Lipid phosphate phosphohydrolase 1 (PLPP1); EC 3.1.3.4; in Cell Membrane
11. Water + Ceramide (d18:1/18:0) => Sphingosine; catalyst: Alkaline ceramidase 1 (ACER1); EC 3.5.1.23; in Endoplasmic Reticulum Membrane
12. Phosphate + Sphingosine => Sphingosine 1-phosphate + Water; catalyst: Lipid phosphate phosphohydrolase 1 (PLPP1); EC 3.1.3.4; in Cell Membrane
13. Sphingosine 1-phosphate + Adenosine diphosphate => Sphingosine + Adenosine triphosphate; catalyst: Sphingosine-1-phosphate phosphatase 2 (SGPP2); EC 3.1.3.-; in Endoplasmic Reticulum Membrane
14. Sphingosine + Adenosine triphosphate => Sphingosine 1-phosphate + Adenosine diphosphate; catalyst: Sphingosine kinase 2 (SPHK2); EC 2.7.1.91; in Endoplasmic Reticulum Membrane
15. Sphingosine 1-phosphate => Palmitaldehyde + O-Phosphoethanolamine; catalyst: Sphingosine-1-phosphate lyase 1 (SGPL1); EC 4.1.2.27; in Endoplasmic Reticulum Membrane
16. Ceramide (d18:1/18:0) + Uridine diphosphate glucose => Glucosylceramide (d18:1/18:0) + Uridine 5'-diphosphate; catalyst: Ceramide glucosyltransferase (UGCG); EC 2.4.1.80; in Endoplasmic Reticulum Membrane
17. Water + Glucosylceramide (d18:1/18:0) => D-Glucose + Ceramide (d18:1/18:0); catalyst: Glucosylceramidase (GBA1); EC 3.2.1.45; in Lysosome
18. Ceramide (d18:1/18:0) => Galactosylceramide (d18:1/18:0); catalyst: 2-hydroxyacylsphingosine 1-beta-galactosyltransferase (UGT8); EC 2.4.1.45; in Endoplasmic Reticulum Membrane
19. Galactosylceramide (d18:1/18:0) => Ceramide (d18:1/18:0); catalyst: Galactocerebrosidase (GALC); EC 3.2.1.46; in Lysosome
20. Ceramide (d18:1/18:0) + PC(15:0/18:2(9Z,12Z)) => SM(d18:1/18:0) + Galactosylglycerol; catalyst: Phosphatidylcholine:ceramide cholinephosphotransferase 1 (SGMS1); EC 2.7.8.27; in Golgi apparatus
21. Water + SM(d18:1/18:0) => Ceramide (d18:1/18:0) + Phosphorylcholine; catalyst: Ectonucleotide pyrophosphatase/phosphodiesterase family member 7 (ENPP7); EC 3.1.4.12; in Golgi apparatus
22. Ceramide (d18:1/18:0) => CerP(d18:1/18:0); catalyst: Sphingosine-1-phosphate phosphatase 2 (SGPP2); EC 3.1.3.-; in Endoplasmic Reticulum Membrane
23. Galactosylceramide (d18:1/18:0) => N-Acetylneuraminyl-galactosylceramide (d18:1/18:0); catalyst: Sialidase-3 (NEU3); EC 3.2.1.18; in Endoplasmic Reticulum
24. Phosphoadenosine phosphosulfate + Galactosylceramide (d18:1/18:0) => 3-O-Sulfogalactosylceramide (d18:1/18:0) + Adenosine 3',5'-diphosphate; catalyst: Galactosylceramide sulfotransferase (GAL3ST1); EC 2.8.2.11; in Golgi apparatus
25. Water + 3-O-Sulfogalactosylceramide (d18:1/18:0) => Galactosylceramide (d18:1/18:0) + Sulfate; catalyst: Arylsulfatase A (ARSA); EC 3.1.6.8; in Lysosome
26. Glucosylceramide (d18:1/18:0) + Uridine diphosphate glucose => Uridine 5'-diphosphate + Lactosylceramide (d18:1/18:0); catalyst: Beta-1,4-galactosyltransferase 6 (B4GALT6); in Golgi apparatus
27. Lactosylceramide (d18:1/18:0) => Glucosylceramide (d18:1/18:0); catalyst: Beta-galactosidase (GLB1); EC 3.2.1.23; in Cytosol
28. Galabiosylceramide (d18:1/18:0) + Phosphoadenosine phosphosulfate => Galabiosylceramide sulfate (d18:1/18:0) + Adenosine 3',5'-diphosphate; catalyst: Galactosylceramide sulfotransferase (GAL3ST1); EC 2.8.2.11; in Golgi apparatus
29. Galabiosylceramide (d18:1/18:0) => Galactosylceramide (d18:1/18:0) + D-Galactose; catalyst: Alpha-galactosidase A (GLA); EC 3.2.1.22; in Lysosome

## Linked pathways
Glycine and Serine Metabolism (SMP0000004) via L-Serine

## Proteins
Lipid phosphate phosphohydrolase 1 (PLPP1, O14494); Galactocerebrosidase (GALC, P54803); Arylsulfatase A (ARSA, P15289); Sialidase-3 (NEU3, Q9UQ49); Galactosylceramide sulfotransferase (GAL3ST1, Q99999); Ceramide glucosyltransferase (UGCG, Q16739); Glucosylceramidase (GBA1, P04062); Alpha-galactosidase A (GLA, P06280); Sphingosine-1-phosphate lyase 1 (SGPL1, O95470); Beta-1,4-galactosyltransferase 6 (B4GALT6, Q9UBX8); Alkaline ceramidase 3 (ACER3, Q9NUN7); Sphingolipid delta(4)-desaturase/C4-hydroxylase DES2 (DEGS2, Q6QHC5); Ceramide kinase (CERK, Q8TCT0); Serine palmitoyltransferase 1 (SPTLC1, O15269); Serine palmitoyltransferase 2 (SPTLC2, O15270); Alkaline ceramidase 1 (ACER1, Q8TDN7); Phosphatidylcholine:ceramide cholinephosphotransferase 1 (SGMS1, Q86VZ5); 3-ketodihydrosphingosine reductase (KDSR, Q06136); Sphingosine kinase 2 (SPHK2, Q9NRA0); Ectonucleotide pyrophosphatase/phosphodiesterase family member 7 (ENPP7, Q6UWV6); Beta-galactosidase (GLB1, P16278); 2-hydroxyacylsphingosine 1-beta-galactosyltransferase (UGT8, Q16880); Sphingosine-1-phosphate phosphatase 2 (SGPP2, Q8IWX5)

## Metabolites
3-Dehydrosphinganine; 3-O-Sulfogalactosylceramide (d18:1/18:0); Adenosine 3',5'-diphosphate; Adenosine diphosphate; Adenosine triphosphate; Carbon dioxide; CerP(d18:1/18:0); Ceramide (d18:1/18:0); D-Galactose; D-Glucose; Dihydroceramide; Galabiosylceramide (d18:1/18:0); Galabiosylceramide sulfate (d18:1/18:0); Galactosylceramide (d18:1/18:0); Galactosylglycerol; Glucosylceramide (d18:1/18:0); L-Serine; Lactosylceramide (d18:1/18:0); N-Acetylneuraminyl-galactosylceramide (d18:1/18:0); NADP; NADPH; O-Phosphoethanolamine; PC(15:0/18:2(9Z,12Z)); Palmitaldehyde; Palmityl-CoA; Phosphate; Phosphoadenosine phosphosulfate; Phosphorylcholine; SM(d18:1/18:0); Sphinganine; Sphinganine 1-phosphate; Sphingosine; Sphingosine 1-phosphate; Sulfate; Uridine 5'-diphosphate; Uridine diphosphate glucose; Water

## References
PMID 20301469, PMID 24094090, PMID 20920666, PMID 9363775, PMID 9628581, PMID 11242114, PMID 23629659, PMID 15037712, PMID 8417785, PMID 14702039, PMID 16177791, PMID 12954646, PMID 10751414